MNXR203034: reaction in the MetaNetX namespace

Reaction: 4-O-beta-D-glucosyl-vanillin (MNXM1370250) + acetate (MNXM26) = 3-hydroxy-3-(4-O-beta-D-glucosyl-3-methoxyphenyl)propanoate (MNXM1410717)
Mass and charge balanced.
Compounds:
- 4-O-beta-D-glucosyl-vanillin (MNXM1370250; chebi:179508), C14H18O8, charge 0, SMILES COC1=C(O[C@@H]2O[C@H](CO)[C@@H](O)[C@H](O)[C@H]2O)C=CC(C=O)=C1
- acetate (MNXM26; chebi:30089), C2H3O2, charge -1, SMILES CC(=O)[O-]
- 3-hydroxy-3-(4-O-beta-D-glucosyl-3-methoxyphenyl)propanoate (MNXM1410717; chebi:229974), C16H21O10, charge -1, SMILES COC1=CC(C(O)CC(=O)[O-])=CC=C1O[C@@H]1O[C@H](CO)[C@@H](O)[C@H](O)[C@H]1O

The same reaction in each source database:
- Rhea 79447: 3-hydroxy-3-(4-O-beta-D-glucosyl-3-methoxyphenyl)propanoate = 4-O-beta-D-glucosyl-vanillin + acetate
